UDP-N-glycolylmuramoyl-L-alanine (cpd16057) in ModelSEED biochemistry

formula C20H28N3O20P2, charge -3, mass 692.0

BiGG ugma

Formed in:
- ATP + L-Alanine + UDP-N-glycolylmuramate <=> ADP + Phosphate + H+ + UDP-N-glycolylmuramoyl-L-alanine (rxn10780)
Consumed in:
- ATP + D-Glutamate + UDP-N-glycolylmuramoyl-L-alanine <=> ADP + Phosphate + H+ + UDP-N-glycolylmuramoyl-L-alanyl-D-glutamate (rxn10773)